Synaptic translation and signaling pathways modulated by FMRP (a) and dysregulation of these pathways in the absence or significant reduction of FMRP (b)
Targeted treatments for fragile X syndrome. Elizabeth Berry-Kravis, et al. J Neurodev Disord. 2011 Sep;3(3):193-210. PMC3261278, Fig. 1

Synaptic translation and signaling pathways modulated by FMRP (a) and dysregulation of these pathways in the absence or significant reduction of FMRP (b). Shaded areas in (b) indicate groups of targets for different strategies aimed at treatment of FXS by correcting dysregulated neuronal pathways. Shaded areas are numbered according to type of treatment strategy and correspond to numbering system for treatment strategies in the text as follows: (1) reduction of activity in pathways that transduce signals from group 1 mGluRs or other Gq-linked receptors to the dendritic translational machinery via (1a) extracellular pathway (receptor) blockers and/or (1b) intracellular pathway blockers; (2) reduction of activity of individual proteins regulated by FMRP; (3) increasing surface AMPA receptors and/or activity; (4) modification of activity of other receptors/proteins that regulate synaptic activity; and (5) blocking translation of mRNAs regulated by FMRP using antisense technology

Text mining of the figure suggests these Homo sapiens genes: APP, DLG2, EIF4E, MMP9, ARC
